Biosynthesis of citrinin in Monascus ruber

Organism: Monascus ruber (NCBI taxon 89489)
Biosynthetic class: PKS, Iterative type I
Locus: KT781075.1, positions 1-42813. Evidence linking the locus to the compound: Knock-out studies; Heterologous expression; Gene expression correlated with compound production
Annotation: completeness complete, quality questionable.

Compounds
- citrinin: C13H14O5, 250.0841 Da; SMILES C[C@@H]1OC=C2C(O)=C(C(O)=O)C(=O)C(C)=C2[C@H]1C; bioactivity: cytotoxic; structure evidence: NMR; Mass spectrometry; database ids npatlas:NPA014581, chemspider:10222475

Genes, in cluster order
- citC (ALI92648.1; 622 aa, - strand): CitC oxidoreductase. role: tailoring (shown by other in vivo study)
- citE (ALI92649.1; 292 aa, - strand): CitE dehydrogenase. role: tailoring (shown by other in vivo study); domain order PKS_KR
- mrl5 (ALI92650.1; 129 aa, + strand): MRL5 glyoxalase-like domain
- citD (ALI92651.1; 501 aa, + strand): CitD dehydrogenase. role: tailoring (shown by other in vivo study); domains Aldedh
- mrl3 (ALI92652.1; 509 aa, + strand): MRL3 Zn(II)2Cys6 Transcriptional regulator
- citB (ALI92653.1; 329 aa, - strand): CitB Fe(II)-dependent oxygenase. role: tailoring (shown by other in vivo study); domains 2OG-FeII_Oxy
- citA (ALI92654.1; 261 aa, + strand): CitA serine hydrolase
- citS (ALI92655.1; 2593 aa, + strand): CitS citrinin polyketide synthase. role: scaffold biosynthesis (shown by other in vivo study); domain order SAT - PKS_KS(Iterative-KS) - PKS_AT - PP-binding - cMT - TD
- mrr1 (ALI92656.1; 499 aa, - strand): MRR1 Major Facilitator Superfamily (MFS) protein. predicted role: transport
- mrr2 (ALI92657.1; 275 aa, + strand): MRR2 histidine phosphatase
- mrr3 (ALI92658.1; 499 aa, + strand): MRR3 unknown protein
- mrr4 (ALI92659.1; 705 aa, + strand): MRR4 WD40 protein. predicted role: other
- mrr5 (ALI92660.1; 221 aa, - strand): MRR5 carbonic anhydrases
- mrr6 (ALI92661.1; 189 aa, - strand): MRR6 unknown protein
- mrr7 (ALI92662.1; 332 aa, + strand): MRR7 enoyl-(Acyl carrier protein) reductase. predicted role: biosynthetic, additional; domain order PKS_KR
- mrr8 (ALI92663.1; 657 aa, + strand): MRR8 AMP-binding enzyme. predicted role: biosynthetic, additional; domain order AMP-binding

References: doi:10.1039/c5sc04027b